Organism: Photobacterium profundum (strain SS9)

Sub-pathway: UMP from uracil
Step 1 of 1: Uracil phosphoribosyltransferase, gene upp (PBPRA2909), UniProt Q6LN74, EC 2.4.2.9
  UMP + diphosphate = 5-phospho-alpha-D-ribose 1-diphosphate + uracil [RHEA:13017]
  Cofactors: Mg(2+)
  Regulation: Allosterically activated by GTP.
  Evidence for the pathway: by sequence model

Pathway: UMP biosynthesis via salvage pathway (pyrimidine metabolism) in Photobacterium profundum (strain SS9).
